# RAPH1
Type: protein
Organism: Homo sapiens
Identifier: Q70E73
Protein name: Ras-associated and pleckstrin homology domains-containing protein 1

Curated causal relations that act on it:
ABL1 (Tyrosine-protein kinase ABL1) up-regulates the activity of RAPH1 by phosphorylation at Tyr456 (NVYYGQDyRNKYKAP), Tyr1226 (GGSHISGyATLRRGP), Tyr426 (LLRASGIyYVPKGKA), Tyr513 (GKQLYMNyQEALKRT).
  Evidence (PMID 20417104; in vitro): Here we show that phosphorylation of Lpd by c-Abl increases its interaction with Ena/VASP proteins. This analysis revealed that, in vitro, four Lpd peptides harboring tyrosines (Y426, Y456, Y513, Y1226) are highly phosphorylated, and eight additional peptides are phosphorylated to a lesser extent (Figure 1C).